MNXR161060: Phospholipid: diacylglycerol acyltransferase (22:6(4Z,7Z,10Z,13Z,16Z,19Z)/20:5(5Z,8Z,11Z,14Z,17Z)/20:4(5Z,8Z,11Z,14Z))

Reaction: 1,2-Diacyl-sn-glycerol(22:6(4Z,7Z,10Z,13Z,16Z,19Z)/20:5(5Z,8Z,11Z,14Z,17Z)) + Phosphatidylethanolamine(16:0/20:4(5Z,8Z,11Z,14Z)) = Triacylglycerol (22:6(4Z,7Z,10Z,13Z,16Z,19Z)/20:5(5Z,8Z,11Z,14Z,17Z)/20:4(5Z,8Z,11Z,14Z)) + 1-hexadecanoyl-sn-glycero-3-phosphoethanolamine
Not balanced or not checked.
Compounds:
- 1,2-Diacyl-sn-glycerol(22:6(4Z,7Z,10Z,13Z,16Z,19Z)/20:5(5Z,8Z,11Z,14Z,17Z)) (MNXM1091585; biggM:12dgr226n3205n3)
- Phosphatidylethanolamine(16:0/20:4(5Z,8Z,11Z,14Z)) (MNXM1093852; biggM:pe160204n6)
- Triacylglycerol (22:6(4Z,7Z,10Z,13Z,16Z,19Z)/20:5(5Z,8Z,11Z,14Z,17Z)/20:4(5Z,8Z,11Z,14Z)) (MNXM1094235; biggM:tag226n3205n3204n6)
- 1-hexadecanoyl-sn-glycero-3-phosphoethanolamine (MNXM32511; chebi:73004), C21H44NO7P, charge 0, SMILES CCCCCCCCCCCCCCCC(=O)OC[C@@H](O)COP(=O)([O-])OCC[NH3+]

The same reaction in each source database:
- BiGG PLDAGAT_DHA_EPA_ARA_PE_10_c (Phospholipid: diacylglycerol acyltransferase (22:6(4Z,7Z,10Z,13Z,16Z,19Z)/20:5(5Z,8Z,11Z,14Z,17Z)/20:4(5Z,8Z,11Z,14Z))): 1-Acyl-sn-glycero-3-phosphoethanolamine (n-C16:0) + Triacylglycerol (22:6(4Z,7Z,10Z,13Z,16Z,19Z)/20:5(5Z,8Z,11Z,14Z,17Z)/20:4(5Z,8Z,11Z,14Z)) = 1,2-Diacyl-sn-glycerol(22:6(4Z,7Z,10Z,13Z,16Z,19Z)/20:5(5Z,8Z,11Z,14Z,17Z)) + Phosphatidylethanolamine(16:0/20:4(5Z,8Z,11Z,14Z))
